D-tagatose 6-phosphate degradation in Streptococcus pneumoniae (strain Taiwan19F-14)

Class: Carbohydrate metabolism

Sub-pathway: D-glyceraldehyde 3-phosphate and glycerone phosphate from D-tagatose 6-phosphate
Step 1 of 2: Tagatose-6-phosphate kinase, gene lacC (SPT_1035), UniProt C1CRA6, EC 2.7.1.144
  D-tagatofuranose 6-phosphate + ATP = D-tagatofuranose 1,6-bisphosphate + ADP + H(+) [RHEA:12420]
  Evidence for the pathway: by sequence model
